chloroacetaldehyde
Homo sapiens, Comparative Toxicogenomics Database, MeSH C004656

Chloroacetaldehyde results in decreased expression of mRNA:
- AARS1, ABCC3, ABCG1, ACSL1, AGRN, AK3, ANKRA2, ARHGEF10, ARLN, ATOSA, ATXN1, BCL3, BEND5, BEND6, BHLHE40, BMF, CARS1, CCNG2, CDK6, CLIP4, COCH, COL4A1, CP, DDX17, DDX24, DLX1, DNAI3, DNMBP, EBLN2, EFNA1, EIF3C, ENOSF1, EP400, EPRS1, FAM167A, FBXO30, FREM2, GABARAPL1, GALNT16, GOLIM4, GPA33, GPHN, HSPA1B, HSPA5, INSIG2, ISCU, ITFG2, ITGB1, KAT6B, KDM3A, LARS1, LMCD1, LTN1, MAN1A2, MAP3K8, NAMPT, NARS1, NEDD9, NFE2L2, NIN, NREP, NUAK1, PANK1, PDE9A, PDLIM1, PIDD1, PMEPA1, PODXL, PPFIBP1, PPIG, PRDM1, PRKAB2, PSAT1, PSPC1, RAB26, RARA, RO60, RSL1D1, RSRC2, RUNX1, RUNX2, SARM1, SAT1, SETX, SH3TC1, SIK1, SIPA1L2, SLC27A2, SLC6A9, SLC7A1, SON, SPRY1, SRD5A3, SULF2, TAOK1, TARS1, TIPARP, TMEM45B, TMEM94, TOP1, TSPAN12, UBE2O, VDR, VIPR1, WDR7, WWC2, XPC, YARS1, YEATS2, YTHDC2, ZFX (PMID 25596134)

Chloroacetaldehyde results in increased expression of mRNA:
- ABCB9, AIFM2, AK4, AKR1C2, ALDH1A3, ALDOA, AMBP, ANGPTL4, ARFGEF2, ARL1, ASTN2, ATF3, BAX, BBC3, BCAR3, BNIP3, BTG2, CAMKK2, CDKN1A, CERS5, CMBL, CTTN, DDIT4, DHX37, DNAJB2, DPM3, DPP9, DUSP5, EDC3, ELF4, ELK4, ENO1, ENO2, ENTPD7, ERO1A, MIMS1, FAM89A, FAS, FBXO22, FLVCR2, FOSL1, FTH1, GBE1, GCLC, GCLM, GCNT3, GDF15, GORASP1, GPAT3, GSR, H1-2, HMOX1, HTATIP2, IDS, INSIG1, KEAP1, KRT15, KRT19, LRATD2, MAFG, MDM2, ME1, MTFP1, NINJ1, NQO1, NTPCR, ORAI3, OSGIN1, OXSM, P4HA1, PDK4, PFKFB4, PHLDA3, PMAIP1, PNPLA6, POLR3F, PRPS1, RAB33A, RIT1, RXRA, SDF2L1, SECTM1, SERTAD1, SESN1, SFN, SIAH2, SIVA1, SLC25A20, SLC2A1, SLC3A2, SLC7A11, SQSTM1, SRXN1, TALDO1, TBXAS1, TFE3, TIGAR, TIMM17B, TNFSF9, TP53INP1, TP53TG1, TPCN1, TRIAP1, TRIM69, TXN, USP3, VEGFB, ZMAT3 (PMID 25596134)

Chloroacetaldehyde affects the expression of mRNA:
- ABCB6, ABHD4, ALDH18A1, ALS2CL, ASNS, ATAD2, AURKB, AXL, BCAT1, BRD2, CCDC90B, CCNE2, CTH, CYP1A1, CYP1B1, DDIT3, DGKA, DLGAP5, DNAJB9, DPYSL3, DUSP22, EIF1, EIF2S2, FABP4, FAM162A, MIMS2, FECH, GADD45A, GARS1, GPNMB, GPR87, HERC3, IARS1, IGF2R, LAMA3, MT2A, MXI1, NCAPD2, PDIA5, PHGDH, PIP5K1C, PIR, PLEC, PLK3, PPM1D, PPP1R15A, PRC1, PRKAB1, PYCR1, PYGL, RAB31, RFFL, RLF, RND3, RNF121, RPS27L, RRM2B, SHANK3, SLC12A8, SLC1A4, SLC1A5, SLC6A6, SLC7A5, SMAP1, SORL1, SPSB1, TNFRSF10B, TP53I3, TRUB2, TXNRD1, VTCN1, WARS1, XBP1, ZNF561 (PMID 25596134)

Chloroacetaldehyde affects the activity of protein:
- AHR, ATF4, HIF1A, NFE2L2, PPARG, TP53, XBP1 (PMID 25596134)

Chloroacetaldehyde results in decreased activity of protein:
- CASP3, CASP8, CTSB (PMID 17035713)

Chloroacetaldehyde results in increased activity of protein:
- CASP3 (PMID 16267686)
- TOP2A (PMID 15751973)

Interactions in context:
- ALDH2 protein results in increased oxidation of chloroacetaldehyde (PMID 23295226)
- MGMT protein results in decreased susceptibility to chloroacetaldehyde (PMID 17485251)

Effects on cell and tissue processes:
- chloroacetaldehyde results in increased apoptotic process, in Kidney Tubules, Proximal, Cell Line (PMID 16267686)
- Glutathione inhibits the reaction [chloroacetaldehyde results in increased apoptotic process], in Kidney Tubules, Proximal, Cell Line (PMID 16267686)
- chloroacetaldehyde results in decreased cell population proliferation, in Breast, Cell Line, Tumor (PMID 19774546)
- chloroacetaldehyde results in decreased glycolytic process, in Breast, Cell Line, Tumor (PMID 19774546)
- chloroacetaldehyde promotes the reaction [TNF protein results in increased positive regulation of cell death], in Hep G2 Cells (PMID 26962056)
- chloroacetaldehyde affects regulation of mitochondrial membrane potential, in Hep G2 Cells (PMID 26962056)
